Organism: Homo sapiens

Regulation collected from pathway and interaction resources:
- CDK2 (Cyclin-dependent kinase 2) inhibits (majority of sources) or activates [this gene product] [BEL-Large-Corpus, HPRD, Lit-BM-17, PhosphoSite, REACH, RLIMS-P, SIGNOR, Sparser, Wang, dbPTM, iPTMnet, phosphoELM; PMID 11110801, 18088087, 9171245, 15601848, 21447625, 10628747, 10655479, 11509655, 12529413, 15798179, 17717077, 18202149, 19706513, 24302725, 26577046, 27852068, 28412963, 7476977, 8662865, 15212693, 19118566, 19904813, 20116396, 21945472, 22697792, 22809143, 24291072, 24333793, 25252652, 27717886, 15572662]
- NCOA1 (Nuclear receptor coactivator 1) activates [this gene product] [BioGRID, HINT, HPRD, LMPID, Lit-BM-17, Wang; PMID 12529333, 19706513, 10722692, 10757795, 16352595, 7481822, 11078741, 9192902, 9482670, 16728408, 21273440]
- MAPK1 (Mitogen-activated protein kinase 1) inhibits [this gene product] [BEL-Large-Corpus, PhosphoNetworks, PhosphoSite, SIGNOR, dbPTM, iPTMnet, phosphoELM; PMID 10628747, 10655479, 12529413, 15212693, 11110801, 15798179, 17173941, 17717077, 18202149, 8702648]
- ESR1 (Estrogen receptor) activates [this gene product] [HINT, HPRD, IntAct, Lit-BM-17, SPIKE, SignaLink3, Wang; PMID 12612073, 22396492, 26153859, 16912174, 11000528, 23331499]
- CSNK2A1 (Casein kinase II subunit alpha) acts on [this gene product] [HPRD, PhosphoNetworks, PhosphoPoint, PhosphoSite, SIGNOR, iPTMnet, phosphoELM; PMID 7983041, 11110801, 21518957, 23921636, 8702648]
- NCOR2 (Nuclear receptor corepressor 2) activates (majority of sources) or inhibits [this gene product] [Cui2007, HINT, Lit-BM-17, SIGNOR, SPIKE, SignaLink3, Wang; PMID 10757795, 17347654, 25204619, 12771131, 23331499]
- PRKCA (Protein kinase C alpha type) acts on [this gene product] [PhosphoSite; PMID 15572662, 20008003, 25514083, 34168461]
- MAPK3 (Mitogen-activated protein kinase 3) inhibits [this gene product] [PhosphoNetworks, PhosphoSite, SIGNOR, iPTMnet, phosphoELM; PMID 10628747, 10655479, 12529413]
- BRCA1 (Breast cancer type 1 susceptibility protein) inhibits [this gene product] [HINT, Wang; PMID 16109739, 21531767]
- FGFR2 (Fibroblast growth factor receptor 2) inhibits [this gene product] [REACH, Wang; PMID 27852068, 31142340]
- NR0B1 (Nuclear receptor subfamily 0 group B member 1) activates [this gene product] [SignaLink3; PMID 12771131, 23331499]
- PRMT2 (Protein arginine N-methyltransferase 2) activates [this gene product] [HPRD, SPIKE, Wang; PMID 12039952, 17145710]
- UBE3A (Ubiquitin-protein ligase E3A) activates [this gene product] [DIP, HPRD, Lit-BM-17, SPIKE, Wang; PMID 9891052, 16713569]
- UBR5 (E3 ubiquitin-protein ligase UBR5) activates [this gene product] [HPRD, SignaLink3; PMID 12011095, 23331499]
- CSNK2A2 (Casein kinase II subunit alpha') acts on [this gene product] [HPRD, PhosphoPoint, PhosphoSite, phosphoELM; PMID 7983041]
- CUEDC2 (CUE domain-containing protein 2) inhibits [this gene product] [DOMINO, HPRD, IntAct, Lit-BM-17, SPIKE, Wang; PMID 17347654]
- GSK3B (Glycogen synthase kinase-3 beta) inhibits [this gene product] [PhosphoSite, SIGNOR, iPTMnet; PMID 23880761]
- PRMT6 (Protein arginine N-methyltransferase 6) activates [this gene product] [SPIKE; PMID 20047962]
- TDG (G/T mismatch-specific thymine DNA glycosylase) activates [this gene product] [SPIKE; PMID 17129768]
- TRIM24 (Transcription intermediary factor 1-alpha) acts on [this gene product] [HPRD, PhosphoPoint; PMID 9115274]
- Signalling regulators without a cited paper, each acts on [this gene product]: DHRS9 [CellChatDB, CellPhoneDB]; MAP2K1, PRKCD [PhosphoSite]
- Signalling regulators without a cited paper, each inhibits [this gene product]: FGFR1 [Wang]; NCOR1 [Cui2007, Wang]
- Signalling regulators without a cited paper, each activates [this gene product]: NONO, PPM1D, SUMO1, UNC45A, YAP1 [Wang]
- ESR1 (Estrogen receptor) induces transcription of [this gene product] [ARACNe-GTEx, DoRothEA-A, ExTRI, HTRI, HTRIdb, KEGG, NTNU.Curated, PAZAR, RegNetwork, SIGNOR, TRED, TRRUST, DoRothEA confidence A; PMID 10835496, 10894148, 11000528, 12446585, 12554765, 12706304, 12761896, 12829318, 15019994, 15743834, 16293641, 18414489, 18784357, 22543272, 23027806, 8043503, 8145766, 8530508, 9058379, 9717846]
- ESR2 (Estrogen receptor beta) induces transcription of [this gene product] [ExTRI, GEREDB, KEGG, NTNU.Curated, RegNetwork, TRED, DoRothEA confidence A; PMID 11014241, 12761896, 16293641, 19001520, 9717846]
- SP1 (Transcription factor Sp1) induces transcription of [this gene product] [DoRothEA-A, ExTRI, HTRI, HTRIdb, NTNU.Curated, RegNetwork, TRED, TRRUST, DoRothEA confidence A; PMID 10894148, 12554796, 12706304, 15019994, 20087433]
- FOS (Protein c-Fos) induces transcription of [this gene product] [DoRothEA-A, ExTRI, HTRI, HTRIdb, JASPAR, NTNU.Curated, RegNetwork, TRED, TRRUST, DoRothEA confidence A; PMID 12446585, 14684847, 16293641]
- FOSB+JUN complex represses transcription of [this gene product] [DoRothEA-A, ExTRI, HTRI, NTNU.Curated, TRRUST; PMID 12446585, 14684847, 16293641]
- FOSB+JUNB complex represses transcription of [this gene product] [DoRothEA-A, ExTRI, HTRI, NTNU.Curated, TRRUST; PMID 12446585, 14684847, 16293641]
- FOSB+JUND complex represses transcription of [this gene product] [DoRothEA-A, ExTRI, HTRI, NTNU.Curated, TRRUST; PMID 12446585, 14684847, 16293641]
- FOSL1+JUN complex represses transcription of [this gene product] [DoRothEA-A, ExTRI, HTRI, NTNU.Curated, TRRUST; PMID 12446585, 14684847, 16293641]
- FOSL1+JUNB complex represses transcription of [this gene product] [DoRothEA-A, ExTRI, HTRI, NTNU.Curated, TRRUST; PMID 12446585, 14684847, 16293641]
- FOSL1+JUND complex represses transcription of [this gene product] [DoRothEA-A, ExTRI, HTRI, NTNU.Curated, TRRUST; PMID 12446585, 14684847, 16293641]
- FOSL2+JUN complex represses transcription of [this gene product] [DoRothEA-A, ExTRI, HTRI, NTNU.Curated, TRRUST; PMID 12446585, 14684847, 16293641]
- FOSL2+JUNB complex represses transcription of [this gene product] [DoRothEA-A, ExTRI, HTRI, NTNU.Curated, TRRUST; PMID 12446585, 14684847, 16293641]
- FOSL2+JUND complex represses transcription of [this gene product] [DoRothEA-A, ExTRI, HTRI, NTNU.Curated, TRRUST; PMID 12446585, 14684847, 16293641]
- FOS+JUN complex represses transcription of [this gene product] [DoRothEA-A, ExTRI, HTRI, NTNU.Curated, TRRUST; PMID 12446585, 14684847, 16293641]
- FOS+JUNB complex represses transcription of [this gene product] [DoRothEA-A, ExTRI, HTRI, NTNU.Curated, TRRUST; PMID 12446585, 14684847, 16293641]
- FOS+JUND complex represses transcription of [this gene product] [DoRothEA-A, ExTRI, HTRI, NTNU.Curated, TRRUST; PMID 12446585, 14684847, 16293641]
- JUN complex represses transcription of [this gene product] [DoRothEA-A, ExTRI, HTRI, NTNU.Curated, TRRUST; PMID 12446585, 14684847, 16293641]
- JUNB complex represses transcription of [this gene product] [DoRothEA-A, ExTRI, HTRI, NTNU.Curated, TRRUST; PMID 12446585, 14684847, 16293641]
- JUNB+JUND complex represses transcription of [this gene product] [DoRothEA-A, ExTRI, HTRI, NTNU.Curated, TRRUST; PMID 12446585, 14684847, 16293641]
- JUND complex represses transcription of [this gene product] [DoRothEA-A, ExTRI, HTRI, NTNU.Curated, TRRUST; PMID 12446585, 14684847, 16293641]
- JUN+JUNB complex represses transcription of [this gene product] [DoRothEA-A, ExTRI, HTRI, NTNU.Curated, TRRUST; PMID 12446585, 14684847, 16293641]
- JUN+JUND complex represses transcription of [this gene product] [DoRothEA-A, ExTRI, HTRI, NTNU.Curated, TRRUST; PMID 12446585, 14684847, 16293641]
- JUN (Transcription factor Jun) represses transcription of [this gene product] [DoRothEA-A, ExTRI, HTRI, HTRIdb, NTNU.Curated, RegNetwork, TRED, TRRUST, DoRothEA confidence A; PMID 12446585, 14684847]
- NFIL3 (Nuclear factor interleukin-3-regulated protein) represses transcription of [this gene product] [NTNU.Curated, TRRUST, DoRothEA confidence D; PMID 1620116, 21212137]
- NFKB1 complex represses transcription of [this gene product] [ExTRI, TRRUST; PMID 16339279, 8626413]
- NFKB1+NFKB2 complex represses transcription of [this gene product] [ExTRI, TRRUST; PMID 16339279, 8626413]
- NFKB1+REL complex represses transcription of [this gene product] [ExTRI, TRRUST; PMID 16339279, 8626413]
- NFKB1+RELA complex represses transcription of [this gene product] [ExTRI, TRRUST; PMID 16339279, 8626413]
- NFKB1+RELB complex represses transcription of [this gene product] [ExTRI, TRRUST; PMID 16339279, 8626413]
- NFKB2 complex represses transcription of [this gene product] [ExTRI, TRRUST; PMID 16339279, 8626413]
- NFKB2+REL complex represses transcription of [this gene product] [ExTRI, TRRUST; PMID 16339279, 8626413]
- NFKB2+RELA complex represses transcription of [this gene product] [ExTRI, TRRUST; PMID 16339279, 8626413]
- NFKB2+RELB complex represses transcription of [this gene product] [ExTRI, TRRUST; PMID 16339279, 8626413]
- [this gene product] ([this gene product]) induces transcription of [this gene product] [ExTRI, NTNU.Curated; PMID 12088866, 8530508]
- REL complex represses transcription of [this gene product] [ExTRI, TRRUST; PMID 16339279, 8626413]
- RELA complex represses transcription of [this gene product] [ExTRI, TRRUST; PMID 16339279, 8626413]
- RELA+RELB complex represses transcription of [this gene product] [ExTRI, TRRUST; PMID 16339279, 8626413]
- RELB complex represses transcription of [this gene product] [ExTRI, TRRUST; PMID 16339279, 8626413]
- REL+RELA complex represses transcription of [this gene product] [ExTRI, TRRUST; PMID 16339279, 8626413]
- REL+RELB complex represses transcription of [this gene product] [ExTRI, TRRUST; PMID 16339279, 8626413]
- SP3 (Transcription factor Sp3) induces transcription of [this gene product] [ExTRI, NTNU.Curated, RegNetwork, TRED, DoRothEA confidence D; PMID 12554796, 20087433]
- GATA5 (Transcription factor GATA-5) induces transcription of [this gene product] [ExTRI, NTNU.Curated; PMID 16452193]
- HOXA5 (Homeobox protein Hox-A5) induces transcription of [this gene product] [DoRothEA-A, ExTRI, FANTOM4, NTNU.Curated, PAZAR, TFactS, TRRUST, DoRothEA confidence A; PMID 10875927]
- HOXB4 (Homeobox protein Hox-B4) induces transcription of [this gene product] [ExTRI, NTNU.Curated; PMID 10875927]
- KDM5A (Lysine-specific demethylase 5A) represses transcription of [this gene product] [ExTRI, NTNU.Curated; PMID 21348942]
- KLF9 (Krueppel-like factor 9) induces transcription of [this gene product] [TRRUST, DoRothEA confidence D; PMID 20463357]
- RELA (Transcription factor p65) represses transcription of [this gene product] [RegNetwork, TRED, TRRUST, DoRothEA confidence A; PMID 8626413]
- TRERF1 (Transcriptional-regulating factor 1) induces transcription of [this gene product] [GOA; PMID 17015480]
- Transcription factors without a cited paper, each induces transcription of [this gene product]: ESR1+NCOA1, ESR1+NCOA2, ESR1+NCOA3, ESR2+NCOA1, ESR2+NCOA2, ESR2+NCOA3 [KEGG-MEDICUS]
- hsa-miR-126 targets the mRNA of [this gene product] [miRTarBase; PMID 21526342]
- hsa-miR-181a-5p targets the mRNA of [this gene product] [miRTarBase; PMID 22492871]
- hsa-miR-378a-3p targets the mRNA of [this gene product] [miRTarBase; PMID 25150622]
- Small molecules without a cited paper, each acts on [this gene product]: 104741, 11354606, 11683, 148124, 208908, 2187, 23725625, 2733526, 3005573, 3902, 44631912, 46220502, 5284616, 5311128, 5330286, 60198, 6279, 6445540, 9915743 [CancerDrugsDB]
- Phosphorylation at Ser20 by CDK2 [SIGNOR; PMID 11110801]
- Phosphorylation at Ser25 by CDK2 [RLIMS-P, SIGNOR, Sparser; PMID 11110801, 24333793]
- Phosphorylation at Ser81 by CSNK2A1 [HPRD, KEA, PhosphoNetworks, PhosphoSite, SIGNOR, phosphoELM; PMID 7983041]; CSNK2A2 [HPRD, KEA, PhosphoSite, phosphoELM; PMID 7983041]
- Phosphorylation at Ser162 by CDK2 [BEL-Large-Corpus, HPRD, KEA, PhosphoSite, phosphoELM; PMID 11110801, 18088087, 9171245, 15212693]
- Phosphorylation at Ser164 by GSK3B [PhosphoSite]
- Phosphorylation at Ser190 by CDK2 [BEL-Large-Corpus, KEA, PhosphoSite, phosphoELM; PMID 11110801, 9171245, 15212693]
- Phosphorylation at Ser213 by CDK2 [KEA, PhosphoSite, RLIMS-P, SIGNOR, phosphoELM; PMID 11110801]
- Phosphorylation at Ser294 by MAPK1 [BEL-Large-Corpus, KEA, PhosphoNetworks, PhosphoSite, SIGNOR, dbPTM, phosphoELM; PMID 10628747, 10655479, 12529413, 15212693, 15798179, 17173941, 17717077, 18202149, 8702648]; MAPK3 [KEA, PhosphoNetworks, PhosphoSite, SIGNOR, phosphoELM; PMID 10628747, 10655479, 12529413]; CDK2 [PhosphoSite, SIGNOR, Sparser, phosphoELM; PMID 10655479, 22697792]; MAP2K1 [PhosphoSite]
- Phosphorylation at Ser345 by MAPK1 [PhosphoNetworks, dbPTM; PMID 11110801, 18202149, 8702648]
- Phosphorylation at Ser390 by GSK3B [PhosphoSite]
- Phosphorylation at Ser400 by CDK2 [KEA, PhosphoSite, REACH, Sparser, dbPTM, phosphoELM; PMID 11110801, 9171245, 19118566, 19904813, 20116396, 21945472, 22809143, 24291072, 25252652, 27717886, 15572662, 18202149]; PRKCD [PhosphoSite]; PRKCA [PhosphoSite]
- Phosphorylation at Thr430 by CDK2 [SIGNOR; PMID 11110801]
- Phosphorylation at Ser554 by CDK2 [SIGNOR; PMID 11110801]; GSK3B [SIGNOR; PMID 23880761]
- Phosphorylation at Ser676 by CDK2 [KEA, PhosphoSite, SIGNOR, phosphoELM; PMID 11110801]
- Binding partners, no direction known: ATRIP [KEGG]; BATF3 [HINT, HPRD, Lit-BM-17, SPIKE; PMID 12101239, 12650714]; BCL6 [KEGG]; CKLF [KEGG]; COPS5 [Lit-BM-17, SPIKE; PMID 10722692, 19180539]; FKBP5 [BioGRID, HPRD; PMID 12538866]; JDP2 [HINT, HPRD, SPIKE; PMID 12101239, 12650714, 17347654]; KITLG [KEGG]; KLF4 [KEGG]; KLF9 [HPRD, Lit-BM-17; PMID 12672823]; NCOA3 [BioGRID, HINT, HPRD; PMID 19357364, 10757795, 15937332]; [this gene product] [DIP, HINT, HPRD, IntAct; PMID 17277083, 24909783, 10840043, 15171716, 15189034, 15937332, 16931575, 19289570, 19372222, 19595590, 19926282, 21849509, 22535964, 9620806]; PIAS1 [DIP, HPRD; PMID 11117529, 17053081]; PIAS3 [DIP, HPRD; PMID 11117529]; RASD1 [KEGG]; SRC [BioGRID, HINT, HPRD, Lit-BM-17; PMID 15937332, 12612073, 12650714, 15601848]; ZBTB17 [DIP, HPRD; PMID 11117529]

Intercellular roles and location: intracellular, receptor, transmembrane
SignaLink pathways: Nuclear hormone receptor

Target: PGR
Identifier: P06401
Protein name: Progesterone receptor